Biosynthesis of myxochromide D in Stigmatella erecta

Organism: Stigmatella erecta (NCBI taxon 83460)
Biosynthetic class: NRPS, Type I (thioesterases mchC (Type I); release by macrolactonization); PKS, Iterative type I
Locus: KX622602.1
Annotation: completeness complete, quality questionable.

Compounds
- myxochromide D: C38H54N6O8, 722.4003 Da; SMILES C1(=O)N[C@@H](CC(C)C)C(=O)N[C@@H](C)C(=O)N[C@@H](CCC(=O)N)C(=O)O[C@H](C)[C@H](N(C)C(=O)/C=C/C=C/C=C/C=C/C=C/C=C/C=C/C)C(=O)N[C@@H]1C; structure evidence: NMR; Mass spectrometry; Chemical derivatisation

Genes, in cluster order
- APZ78852.1 (1388 aa, - strand): polyketide synthase. predicted role: biosynthetic; domain order PKS_KS(Enediyne-KS) - PKS_KS(Hybrid-KS) - PKS_AT
- APZ78853.1 (281 aa, + strand): polyketide synthase. predicted role: biosynthetic, additional; domain order PKS_AT
- mchA (APZ78854.1; 2165 aa, + strand): polyketide synthase. predicted role: biosynthetic; domain order PKS_KS(Hybrid-KS) - PKS_AT - PKS_DH - PKS_ER - PKS_KR - PKS_PP
- mchB (APZ78855.1; 3057 aa, + strand): nonribosomal peptide synthetase. predicted role: biosynthetic; domain order Condensation_LCL - AMP-binding - nMT - PCP - Condensation_LCL - AMP-binding - PCP - Epimerization - TIGR01720
- mchC (APZ78856.1; 4469 aa, + strand): nonribosomal peptide synthetase. predicted role: biosynthetic; domain order NRPS-COM_Nterm - Condensation_DCL - AMP-binding - PCP - Condensation_LCL - AMP-binding - PCP - Condensation_LCL - AMP-binding - PCP - Condensation_LCL - AMP-binding - PCP - Thioesterase
- mchD (APZ78857.1; 157 aa, + strand): membrane protein
- APZ78858.1 (2366 aa, + strand): polyketide synthase. predicted role: biosynthetic; domain order PKS_PP - PKS_KS(Hybrid-KS) - PKS_AT - PKS_AT - PKS_DH - PKS_KR - PKS_PP

Assembly line
Module 1 on mchA (PKS modular): ketosynthase - acyltransferase - dehydratase - enoylreductase - ketoreductase - ACP. iterative
Module 2 on mchB (NRPS type1): condensation (LCL) - adenylation selecting threonine [Structure-based inference] - methyltransferase
Module 3 on mchB (NRPS type1): condensation (LCL) - adenylation selecting alanine [Structure-based inference] - epimerase
Module 4 on mchC (NRPS type1): condensation (DCL) - adenylation selecting leucine [Structure-based inference]
Module 6 on mchC (NRPS type1): condensation (LCL) - adenylation selecting alanine [Structure-based inference]
Module 7 on mchC (NRPS type1): condensation (LCL) - adenylation selecting glutamine [Structure-based inference]

References: PMID 28128551